enabled by polr1b Drer
GO-CAM causal activity model. Organism: Danio rerio.
Gene products: polr1b

Activities:
1. DNA-directed RNA polymerase activity, enabled by polr1b [mutant phenotype: PMID 31649276]
   part of: neural crest cell migration [PMID 31649276]